Organism: Ruegeria sp. (strain TM1040) (Silicibacter sp.)

Sub-pathway: isopentenyl diphosphate from 1-deoxy-D-xylulose 5-phosphate
Step 1 of 6: 1-deoxy-D-xylulose 5-phosphate reductoisomerase, gene dxr (TM1040_1410), UniProt Q1GGS3, EC 1.1.1.267
  1-deoxy-D-xylulose 5-phosphate + NADPH + H(+) => 2-C-methyl-D-erythritol 4-phosphate + NADP(+) [RHEA:13717]
  Cofactors: Mg(2+), Mn(2+)
  Function: Catalyzes the NADPH-dependent rearrangement and reduction of 1-deoxy-D-xylulose-5-phosphate (DXP) to 2-C-methyl-D-erythritol 4-phosphate (MEP).
  Evidence for the pathway: by sequence model
Step 2 of 6: Bifunctional enzyme IspD/IspF, gene ispDF (TM1040_1364), UniProt Q1GGW9, EC 2.7.7.60, 4.6.1.12
  2-C-methyl-D-erythritol 4-phosphate + CTP + H(+) = 4-CDP-2-C-methyl-D-erythritol + diphosphate [RHEA:13429]
  4-CDP-2-C-methyl-D-erythritol 2-phosphate = 2-C-methyl-D-erythritol 2,4-cyclic diphosphate + CMP [RHEA:23864]
  Cofactors: a divalent metal cation
  Function: Bifunctional enzyme that catalyzes the formation of 4-diphosphocytidyl-2-C-methyl-D-erythritol from CTP and 2-C-methyl-D-erythritol 4-phosphate (MEP) (IspD), and catalyzes the conversion of 4-diphosphocytidyl-2-C-methyl-D-erythritol 2-phosphate (CDP-ME2P) to 2-C-methyl-D-erythritol 2,4-cyclodiphosphate (ME-CPP) with a corresponding release of cytidine 5-monophosphate (CMP) (IspF).
  Evidence for the pathway: by sequence model
Step 4 of 6: Bifunctional enzyme IspD/IspF, gene ispDF (TM1040_1364), UniProt Q1GGW9, EC 2.7.7.60, 4.6.1.12
  2-C-methyl-D-erythritol 4-phosphate + CTP + H(+) = 4-CDP-2-C-methyl-D-erythritol + diphosphate [RHEA:13429]
  4-CDP-2-C-methyl-D-erythritol 2-phosphate = 2-C-methyl-D-erythritol 2,4-cyclic diphosphate + CMP [RHEA:23864]
  Cofactors: a divalent metal cation
  Function: Bifunctional enzyme that catalyzes the formation of 4-diphosphocytidyl-2-C-methyl-D-erythritol from CTP and 2-C-methyl-D-erythritol 4-phosphate (MEP) (IspD), and catalyzes the conversion of 4-diphosphocytidyl-2-C-methyl-D-erythritol 2-phosphate (CDP-ME2P) to 2-C-methyl-D-erythritol 2,4-cyclodiphosphate (ME-CPP) with a corresponding release of cytidine 5-monophosphate (CMP) (IspF).
  Evidence for the pathway: by sequence model
Step 5 of 6: 4-hydroxy-3-methylbut-2-en-1-yl diphosphate synthase (flavodoxin), gene ispG (TM1040_0862), UniProt Q1GIC1, EC 1.17.7.3
  (2E)-4-hydroxy-3-methylbut-2-enyl diphosphate + oxidized [flavodoxin] + H2O + 2 H(+) = 2-C-methyl-D-erythritol 2,4-cyclic diphosphate + reduced [flavodoxin] [RHEA:43604]
  Cofactors: [4Fe-4S] cluster
  Evidence for the pathway: by sequence model
Step 6 of 6: 4-hydroxy-3-methylbut-2-enyl diphosphate reductase, gene ispH (TM1040_2569), UniProt Q1GDG5, EC 1.17.7.4
  isopentenyl diphosphate + 2 oxidized [2Fe-2S]-[ferredoxin] + H2O = (2E)-4-hydroxy-3-methylbut-2-enyl diphosphate + 2 reduced [2Fe-2S]-[ferredoxin] + 2 H(+) [RHEA:24488]
  dimethylallyl diphosphate + 2 oxidized [2Fe-2S]-[ferredoxin] + H2O = (2E)-4-hydroxy-3-methylbut-2-enyl diphosphate + 2 reduced [2Fe-2S]-[ferredoxin] + 2 H(+) [RHEA:24825]
  Cofactors: [4Fe-4S] cluster
  Evidence for the pathway: by sequence model

Pathway: isopentenyl diphosphate biosynthesis via DXP pathway (isoprenoid biosynthesis) in Ruegeria sp. (strain TM1040) (Silicibacter sp.).
